# 4-Amino-2-nitrophenol
KEGG compound C19323

Properties
* Formula: C6H6N2O3
* Exact mass: 154.0378
* Mol weight: 154.1234

Cross-references
* CAS: 119-34-6
* PubChem: 124489995
* ChEBI: 82385
